INSL6 (insulin-like 6)
Signalling relations curated in SPIKE. Organism: Homo sapiens.

Interacts with: ALK (Y2H) [PMID 17145710]